Disease: Neurodevelopmental disorder with seizures and joint laxity
KEGG disease H02997
Category: Congenital malformation

Neurodevelopmental disorder with seizures and joint laxity (NEDSJL) is a novel neurodevelopmental disorder characterized by global developmental delay, hypotonia, macrocephaly and failure to thrive. It has been reported that NEDSJL is caused by rare variants in a major spliceosomal RNA encoding gene, RNU5B-1.

Genes
* RNU5B-1 (RNA, U5B small nuclear 1)

Networks
* Spliceosome (nt06547)

Classification
* Human diseases in ICD-11 classification > 20 Developmental anomalies > LD90  Conditions with disorders of intellectual development as a relevant clinical feature
* Pathway-based classification of diseases > Replication, repair and transcription > nt06547  Spliceosome

Cross-references
* ICD-11: LD90.Y
* OMIM: 621302

References
* Jackson A et al. Analysis of R-loop forming regions identifies RNU2-2 and RNU5B-1 as neurodevelopmental disorder genes. Nat Genet 57:1362-1366 (2025) doi:10.1038/s41588-025-02209-y
